MNXR163919: heme a synthase

Reaction: Fe(II)-heme o (MNXM1107744) + 2 Acceptor (MNXM8975) + H2O (WATER) = 2 a reduced two electron carrier (MNXM36) + ferroheme a (MNXM737852)
Not balanced or not checked.
EC numbers: 1.17.99.9 (heme a synthase)

The same reaction in each source database:
- MetaCyc RXN-18399: ferroheme o + H2O + 2 an oxidized electron carrier => ferroheme a + 2 a reduced two electron carrier
